Pathway: heme O biosynthesis
Organism: Idiomarina loihiensis (strain ATCC BAA-735 / DSM 15497 / L2-TR)

Class: Porphyrin-containing compound metabolism

Sub-pathway: heme O from protoheme
Step 1 of 1: Protoheme IX farnesyltransferase, gene cyoE (IL0253), UniProt Q5R0Y6, EC 2.5.1.141
  heme b + (2E,6E)-farnesyl diphosphate + H2O = Fe(II)-heme o + diphosphate [RHEA:28070]
  Location: Cell inner membrane; Multi-pass membrane protein
  Evidence for the pathway: by sequence model
